Pathway figure: NAD+ metabolism pathways in mammals
Paper: NAD(H) in mitochondrial energy transduction: implications for health and disease. Matthew A Walker, et al. Curr Opin Physiol. ;3:101-109. PMC7112453, F1
Possible Homo sapiens genes, matched automatically to the figure's text: CD38, NAMPT, QPRT, NAPRT, NRK, NMNAT2, NMNAT3, NADK

Caption: NAD+ metabolism pathways in mammals. NAD+ is consumed by enzymatic processes into nicotinamide (NAM). In the Salvage pathway NAM is converted into nicotinamide mononucleotide (NMN) by nicotinamide phosphoribosyltransferase (NAMPT). The NMN is converted to NAD+ by nicotinamide mononucleotide adenyltransferase (Nmnat) 1–3. Alternatively, nicotinamide riboside (NR) can be phosphorylated by nicotinamide riboside kinase (NRK) 1 or 2 to form NMN. NAD+ can also be generated from nicotinic acid (NA) in the Preiss-Handler pathway. NA is converted to nicotinic acid mononucleotide (NaMN) by nicotinic acid phosphoribosyltransferase (NAPRT). NaMN can also be formed in the de novo pathway from tryptophan derived quinolinic acid (QA). Quinolinic acid phosphoribosyltransferase (QPRT) catalyzes the reaction of QA to NaMN. Nmnat 1–3 then convert NaMN to nicotinic acid adenine dinucleotide (NaAD) which is further produced into NAD+ by the enzyme NAD synthase (NADS).
